Adenosylcobalamin biosynthesis in Rhizobium etli (strain CIAT 652)

Class: Cofactor biosynthesis

Member: Cobyric acid synthase, gene cobQ (RHECIAT_CH0002598), UniProt B3PQX7
  Function: Catalyzes amidations at positions B, D, E, and G on adenosylcobyrinic A,C-diamide. NH(2) groups are provided by glutamine, and one molecule of ATP is hydrogenolyzed for each amidation.
  Evidence for the pathway: by sequence model

Sub-pathway: adenosylcobalamin from cob(II)yrinate a,c-diamide
Step 7 of 7: Adenosylcobinamide-GDP ribazoletransferase, gene cobS (RHECIAT_CH0002545), UniProt B3PQS4, EC 2.7.8.26
  alpha-ribazole + adenosylcob(III)inamide-GDP = adenosylcob(III)alamin + GMP + H(+) [RHEA:16049]
  alpha-ribazole 5'-phosphate + adenosylcob(III)inamide-GDP = adenosylcob(III)alamin 5'-phosphate + GMP + H(+) [RHEA:23560]
  Cofactors: Mg(2+)
  Location: Cell inner membrane; Multi-pass membrane protein
  Function: Joins adenosylcobinamide-GDP and alpha-ribazole to generate adenosylcobalamin (Ado-cobalamin). Also synthesizes adenosylcobalamin 5'-phosphate from adenosylcobinamide-GDP and alpha-ribazole 5'-phosphate.
  Evidence for the pathway: by sequence model
